MNXR183900: reaction in the MetaNetX namespace

Reaction: 2 L-1-PHOSPHATIDYL-ETHANOLAMINE (MNXM1108119) + CELLULOSE (MNXM497080) = 2 DIACYLGLYCEROL (MNXM1108365) + phosphoethanolamine-cellulose (MNXM744395)
Mass and charge balanced.

The same reaction in each source database:
- ModelSEED rxn41182: CELLULOSE + 2 L-1-PHOSPHATIDYL-ETHANOLAMINE = 2 DIACYLGLYCEROL + phosphoethanolamine-cellulose
